# lipopolysaccharide cholinephosphotransferase
KEGG ortholog K07271
Symbol: licD
EC: 2.7.8.-

[Reactions catalysed]
CDP-choline + G13199 <=> CMP + G13200 (R12821)

[Pathways]
Teichoic acid biosynthesis (map00552)

[Cross-references]
COG: COG3475

[References]
Lysenko E et al. The position of phosphorylcholine on the lipopolysaccharide of Haemophilus influenzae affects binding and sensitivity to C-reactive protein-mediated killing. Mol Microbiol 35:234-45 (2000) doi:10.1046/j.1365-2958.2000.01707.x
Gisch N et al. Lipoteichoic acid of Streptococcus oralis Uo5: a novel biochemical structure comprising an unusual phosphorylcholine substitution pattern compared to Streptococcus pneumoniae. Sci Rep 5:16718 (2015) doi:10.1038/srep16718
